Organism: Homo sapiens
Source: UniProt tissue, tissue

Members (3):
1. KCNK16, KCNK17, KCNK5

Category: Gamma